BPSL1304 - Burkholderia
Burkholderia, RegPrecise 3

Biological process: Sugar utilization
Regulator family: LacI
Regulator type: Transcription factor
Regulation mode: repressor
Genomes: Burkholderia mallei ATCC 23344 (6 genes); Burkholderia xenovorans LB400 (6 genes); Burkholderia vietnamiensis G4 (6 genes); Burkholderia pseudomallei K96243 (6 genes); Burkholderia cepacia AMMD (6 genes); Burkholderia phymatum STM815 (6 genes); Burkholderia sp. 383 (6 genes); Burkholderia glumae BGR1 (6 genes)
Most common sites: CGACGAAAACGTTTACATCG, CGACGAAAACGTTTACACGC, CGACGAAAACGTTTACATCC, TCACGAAAACGTTTACGAGC, CGCCGAAAACGTTTACATCG, GGTCGAAAACGTTTACATCG

Regulated gene orthologs, most conserved first:
- RSc1793 (Predicted sugar ABC transporter, permease protein 2): 8 of 8 genomes (BMA3075, Bxe_A1466, Bcep1808_1140, BPSL1301, Bamb_1115, Bphy_1503, Bcep18194_A4341, bglu_1g10490)
- RSc1794 (Predicted sugar ABC transporter, ATP-binding protein): 8 of 8 genomes (BMA3076, Bxe_A1465, Bcep1808_1139, BPSL1300, Bamb_1114, Bphy_1504, Bcep18194_A4340, bglu_1g10480)
- RSc1795 (3',5'-cyclic-nucleotide phosphodiesterase (EC 3.1.4.17)): 8 of 8 genomes (BMA3077, Bxe_A1464, Bcep1808_1138, BPSL1299, Bamb_1113, Bphy_1505, Bcep18194_A4339, bglu_1g10470)
- BPSL1304 (Predicted sugar utilization transcriptional regulator, LacI family): 8 of 8 genomes (BMA3070, Bxe_A1469, Bcep1808_1143, BPSL1304, Bamb_1118, Bphy_1500, Bcep18194_A4344, bglu_1g10520)
- RSc1791 (Predicted sugar ABC transporter, substrate-binding protein): 8 of 8 genomes (BMA3071, Bxe_A1468, Bcep1808_1142, BPSL1303, Bamb_1117, Bphy_1501, Bcep18194_A4343, bglu_1g10510)
- RSc1792 (Predicted sugar ABC transporter, permease protein 1): 8 of 8 genomes (BMA3072, Bxe_A1467, Bcep1808_1141, BPSL1302, Bamb_1116, Bphy_1502, Bcep18194_A4342, bglu_1g10500)
